Data on one enzyme class from the literature (BRENDA) (part 1 of 3)
Reaction: 4,4-dimethyl-5alpha-cholesta-8,24-dien-3beta-ol + NADP+ = 4,4-dimethyl-5alpha-cholesta-8,14,24-trien-3beta-ol + NADPH + H+

Reaction and mechanism:
- 4,4-dimethyl-5alpha-cholesta-8,24-dien-3beta-ol + NADP+ = 4,4-dimethyl-5alpha-cholesta-8,14,24-trien-3beta-ol + NADPH + H+ (determination of residues critical for activity, overview); Neurospora crassa [Prakash 2002b]
- 4,4-dimethyl-5alpha-cholesta-8,24-dien-3beta-ol + NADP+ = 4,4-dimethyl-5alpha-cholesta-8,14,24-trien-3beta-ol + NADPH + H+ (mechanism); Zea mays, Embryophyta, Saccharomyces cerevisiae [Taton 1989, Baloch 1987]
- 4,4-dimethyl-5alpha-cholesta-8,24-dien-3beta-ol + NADP+ = 4,4-dimethyl-5alpha-cholesta-8,14,24-trien-3beta-ol + NADPH + H+ (reduction of 14-double bond of conjugated DELTA8,14-sterols and DELTA7,14-sterols); Rattus norvegicus [Paik 1984, Kim 1995]
- 4,4-dimethyl-5alpha-cholesta-8,24-dien-3beta-ol + NADP+ = 4,4-dimethyl-5alpha-cholesta-8,14,24-trien-3beta-ol + NADPH + H+ (regulation, regulatory mechanism, enzyme induction and suppression, dietary induction); Rattus norvegicus [Kim 1995]
- 4,4-dimethyl-5alpha-cholesta-8,24-dien-3beta-ol + NADP+ = 4,4-dimethyl-5alpha-cholesta-8,14,24-trien-3beta-ol + NADPH + H+ (residues G225, Y317, and E475 are not essential for activity); Neurospora crassa [Prakash 2002a]

Natural substrates and products:
- 14-reductase has a important regulatory role in the overall cholesterol synthetic pathway; Rattus norvegicus, Homo sapiens, Bos taurus [Kim 1995, Roberti 2002]
- C14SR is encoded by the TM7SF2 gene. TM7SF2 but not LBR, gene expression is regulated by cell sterol levels in HepG2 (human) and H-35 (rat) hepatoma cells. Primary role of C14SR in human cholesterol biosynthesis; Homo sapiens [Bennati 2006]
- DELTA8,14 derivatives are the only substrates to be transformed under normal biosynthetic conditions; Zea mays [Taton 1989]
- brassicasterols have regulatory function in the plants concerning growth and development, the enzyme is up-regulated by several growth-promoting hormones including brassinolide and auxin, overview; Arabidopsis thaliana [He 2003]
- catalyzes anaerobically NADPH-dependent reduction of 14-double bond of 8,14-diene or 7,14-diene sterols that are sterol intermediates formed during C-32 demethylation in cholesterol biosynthesis from lanosterol in mammals; Rattus norvegicus [Paik 1984, Kim 1995]
- enzyme involved in sterol, phytosterol, biosynthesis, DELTA8,14-sterols are intermediates in the biosynthesis of higher plant sterols, phytosterols; Zea mays, Embryophyta [Taton 1989]
- enzyme is involved in de novo synthesis of progesterone from lanosterol via cholesterol, pathway overview; Sus scrofa [Yamashita 2005]
- enzyme of biosynthetic pathways of ergosterol, major sterol in yeast, and cholesterol including a DELTA8,14-sterol intermediate as result of demethylation of lanosterol at C-14; Saccharomyces cerevisiae, Saccharomyces cerevisiae 3701B [Bottema 1978]
- enzyme plays a key role in sterol biosynthesis; Neurospora crassa [Prakash 2002b]
- enzyme plays a key role in sterol biosynthesis, sterol content in vivo; Homo sapiens, Neurospora crassa [Prakash 2002a]
- enzyme-deficiency causes the lethal autosomal recessive HEM/Greenberg skeletal dysplasia, characterized by short limbs, fetal hydrops, abnormal chondro-osseous calcification; Homo sapiens [Waterham 2003]
- essential enzyme of ergosterol, yeast sterol, biosynthesis from lanosterol; Saccharomyces cerevisiae, Saccharomyces cerevisiae NCYC 739 [Lorenz 1992, Baloch 1987]
- important essential enzyme of cholesterol biosynthesis from lanosterol; Rattus norvegicus, Homo sapiens, Bos taurus [Kim 1995, Roberti 2002]
- microsomal enzyme of cholesterol biosynthesis from lanosterol; Rattus norvegicus [Paik 1984]
- reduction of 14-double bond of sterol-conjugated dienes; Rattus norvegicus [Paik 1984]
- reduction of DELTA8,14-intermediate in ergosterol biosynthetic pathway to DELTA8-intermediate occurs by the trans addition of two hydrogens to the 14alpha- and 15beta-positions; Saccharomyces cerevisiae, Saccharomyces cerevisiae 3701B [Bottema 1978]
- role of LBR in the cholesterol biosynthesis pathway is unclear; Homo sapiens [Bennati 2006]
- 4,4-dimethyl-5alpha-cholesta-8,14,24-trien-3beta-ol + NADPH + H+ -> 4,4-dimethyl-5alpha-cholesta-8,24-dien-3beta-ol + NADP+; Methylotuvimicrobium alcaliphilum, Methylotuvimicrobium alcaliphilum 20Z [Li 2015]
- 4,4-dimethyl-5alpha-cholesta-8,14,24-trien-3beta-ol + NADPH -> 4,4-dimethyl-5alpha-cholesta-8,24-dien-3beta-ol + NADP+; Saccharomyces cerevisiae [Lorenz 1992]
- 4,4-dimethyl-5alpha-cholesta-8,14,24-trien-3beta-ol + NADPH -> 4,4-dimethyl-5alpha-cholesta-8,24-dien-3beta-ol + NADP+ (probably the natural substrate); Saccharomyces cerevisiae, Saccharomyces cerevisiae 3701B [Bottema 1978]
- 4,4-dimethyl-5alpha-cholesta-8,14-dien-3beta-ol + NADPH -> 4,4-dimethyl-5alpha-cholesta-8-en-3beta-ol + NADP+ (presumably the natural substrate); Rattus norvegicus [Paik 1984]
- 4,4-dimethyl-5alpha-cholesta-8,24-dien-3beta-ol + NADP+ -> 4,4-dimethyl-5alpha-cholesta-8,14,24-trien-3beta-ol + NADPH + H+; Neurospora crassa, Neurospora crassa DSM 1257, Homo sapiens [Hu 2018, Capell-Hattam 2020]
- 4alpha-methyl-5alpha-ergosta-8,14,24(28)-trien-3beta-ol + NADPH + H+ -> 4alpha-methylfecosterol + NADP+ (step in the biosynthesis of the brassicasterol phytohormones, catalyzed by enzyme FK); Arabidopsis thaliana [He 2003]
- 4alpha-methyl-8,14,24(28)-ergostatrien-3beta-ol + NADPH -> 4alpha-methyl-8,24(28)-ergostadien-3beta-ol + NADP+ (4alpha-methyl-5alpha-ergosta-8,14,24(28)-trien-3beta-ol); Zea mays, Embryophyta [Taton 1989]
- 5alpha-cholesta-8,14-dien-3beta-ol + NADPH -> 5alpha-cholesta-8-en-3beta-ol + NADP+ (the substrate accumulates in patients suffering autosomal recessive HEM/Greenberg skeletal dysplasia); Homo sapiens [Waterham 2003]
- additional information; comment, then products: enzyme plays a key role in sterol biosynthesis, sterol content in vivo (not stated); Candida albicans [Jia 2002]
- follicular fluid meiosis-activating sterol + NADPH -> testicular meiosis-activating sterol + NADP+; Sus scrofa [Yamashita 2005]
- isofucosterol + NADPH -> sitosterol + NADP+ (step in the biosynthesis of the brassicasterol phytohormones, catalyzed by bifunctinal enzyme DIM1/CBB1/DWF1); Arabidopsis thaliana [He 2003]

Substrates and products:
- 4-nor-methyldiene sterols, 5alpha-cholesta-8,14-dien-3beta-ol, and 5alpha-cholesta-7,14-dien-3beta-ol are reduced at about 50% of the rate of the corresponding 4-gem-dimethyldiene sterols, for both the C27-sterol and C29-sterol, the higher reaction rate of the 8,14-diene system is consistently observed over the isomeric 7,14-diene; Rattus norvegicus [Paik 1984]
- anaerobic conditions yield maximal rates of reduction; Rattus norvegicus [Paik 1984]
- enzyme MaSR1 can reduce the double bond of a cholesterol biosynthetic intermediate analogously to the human enzyme; Methylotuvimicrobium alcaliphilum, Methylotuvimicrobium alcaliphilum 20Z [Li 2015]
- enzyme acts on a range of steroids with a 14(15)-double bond; Saccharomyces cerevisiae, Saccharomyces cerevisiae 3701B, Rattus norvegicus, Homo sapiens, Bos taurus, Zea mays, Embryophyta [Bottema 1978, Paik 1984, Kim 1995, Roberti 2002, Taton 1989]
- important roles of 4alpha-methyl group and side-chain substitution for recognition but not for catalysis, presence of DELTA8(9) unsaturation is compulsory for catalysis; Zea mays [Taton 1989]
- no activity with 5alpha-cholesta-7,14-dien-3beta-ol, 7,14-cholestadien-3beta-ol or 5alpha-cholest-14-en-3beta-ol, 14-cholesten-3beta-ol; Zea mays [Taton 1989]
- reduction of 14-double bond of conjugated DELTA8,14-diene sterols and DELTA7,14-diene sterols; Rattus norvegicus [Paik 1984]
- sterol substrate specificity study; Rattus norvegicus [Paik 1984]
- substrate specificity; Rattus norvegicus, Zea mays, Embryophyta [Paik 1984, Taton 1989]
- the charge and geometry given via residues E233, R235, D289, K351, R458, and R461 is important for enzyme activity; Neurospora crassa [Prakash 2002b]
- 4,4-dimethyl-5alpha-cholesta-7,14-dien-3beta-ol + NADPH -> 4,4-dimethyl-5alpha-cholesta-7-en-3beta-ol + NADP+; Rattus norvegicus [Kim 1995]
- 4,4-dimethyl-5alpha-cholesta-7,14-dien-3beta-ol + NADPH -> 4,4-dimethyl-5alpha-cholesta-7-en-3beta-ol + NADP+ (64% activity compared with 4,4-dimethyl-5alpha-cholesta-8,14-dien-3beta-ol); Rattus norvegicus [Paik 1984]
- 4,4-dimethyl-5alpha-cholesta-8,12,24-trien-3beta-ol + NADPH + H+ -> 4,4-dimethylzymosterol + NADP+; Aspergillus fumigatus, Aspergillus fumigatus FGSC A1163 [Li 2021]
- 4,4-dimethyl-5alpha-cholesta-8,14,24-trien-3beta-ol + NADPH -> 4,4-dimethyl-5alpha-cholesta-8,24-dien-3beta-ol + NADP+; Saccharomyces cerevisiae, Saccharomyces cerevisiae 3701B, Homo sapiens [Bottema 1978, Roberti 2002]
- 4,4-dimethyl-5alpha-cholesta-8,14,24-trien-3beta-ol + NADPH -> 4,4-dimethyl-5alpha-cholesta-8,24-dien-3beta-ol + NADP+ (C29DELTA8,14,24); Bos taurus [Roberti 2002]
- 4,4-dimethyl-5alpha-cholesta-8,14-dien-3beta-ol + NADPH + H+ -> 4,4-dimethyl-5alpha-cholesta-8-en-3beta-ol + NADP+; Methylotuvimicrobium alcaliphilum, Methylotuvimicrobium alcaliphilum 20Z [Li 2015]
- 4,4-dimethyl-5alpha-cholesta-8,14-dien-3beta-ol + NADPH -> 4,4-dimethyl-5alpha-cholesta-8-en-3beta-ol + NADP+; Homo sapiens, Bos taurus [Roberti 2002]
- 4,4-dimethyl-5alpha-cholesta-8,14-dien-3beta-ol + NADPH -> 4,4-dimethyl-5alpha-cholesta-8-en-3beta-ol + NADP+ (best substrate, probably natural substrate); Rattus norvegicus [Paik 1984]
- 4alpha-methyl-5alpha-ergosta-8,14,24(28)-trien-3beta-ol + NADPH + H+ -> 4alpha-methylfecosterol + NADP+; Zea mays, Arabidopsis thaliana [Taton 1989, He 2003]
- 5alpha-cholesta-7,14-dien-3beta-ol + NADPH -> 5alpha-cholesta-7-en-3beta-ol + NADP+ (43% activity compared with 4,4-dimethyl-5alpha-cholesta-8,14-dien-3beta-ol); Rattus norvegicus [Paik 1984]
- 5alpha-cholesta-8,14-dien-3beta-ol + NADPH + H+ -> 5alpha-cholesta-8-en-3beta-ol + NADP+; Methylotuvimicrobium alcaliphilum, Methylotuvimicrobium alcaliphilum 20Z [Li 2015]
- 5alpha-cholesta-8,14-dien-3beta-ol + NADPH + H+ -> 5alpha-cholesta-8-en-3beta-ol + NADP+ (LBR); Homo sapiens [Bennati 2006]
- 5alpha-cholesta-8,14-dien-3beta-ol + NADPH + H+ -> 5alpha-cholesta-8-en-3beta-ol + NADP+ (TM7SF2); Homo sapiens [Bennati 2006]
- 5alpha-cholesta-8,14-dien-3beta-ol + NADPH -> 5alpha-cholesta-8-en-3beta-ol + NADP+; Homo sapiens [Waterham 2003]
- 5alpha-cholesta-8,14-dien-3beta-ol + NADPH -> 5alpha-cholesta-8-en-3beta-ol + NADP+ (53% activity compared with 4,4-dimethyl-5alpha-cholesta-8,14-dien-3beta-ol); Rattus norvegicus [Paik 1984]
- 5alpha-cholesta-8,14-dien-3beta-ol + NADPH -> 5alpha-cholesta-8-en-3beta-ol + NADP+ (C27DELTA8,14); Bos taurus [Roberti 2002]
- 5alpha-cholesta-8,14-dien-3beta-ol + NADPH -> 5alpha-cholesta-8-en-3beta-ol + NADP+ (DELTA8,14-cholestadien-3beta-ol); Rattus norvegicus, Bos taurus, Zea mays, Embryophyta [Paik 1984, Roberti 2002, Taton 1989]
- 5alpha-ergosta-8,14,24(28)-trien-3beta-ol + NADPH -> 5alpha-ergosta-8,24(28)-dien-3beta-ol + NADP+; Saccharomyces cerevisiae, Saccharomyces cerevisiae NCYC 739 [Baloch 1987]
- cholesta-8,14-dien-3beta-ol + NADPH -> cholesta-8-en-3beta-ol + NADP+; Zea mays, Embryophyta [Taton 1989]
- dihydro-follicular fluid meiosis-activating sterol + NADPH + H+ -> dihydro-testis meiosis-activating sterol + NADP+; Homo sapiens [Capell-Hattam 2020]
- enzyme plays a key role in sterol biosynthesis, sterol content in vivo; products: (not stated); Candida albicans [Jia 2002]
- ergosta-8,14-dien-3beta-ol + NADPH -> ergosta-8-en-3beta-ol + NADP+ (DELTA8,14-sterol, ignosterol); Saccharomyces cerevisiae [Bottema 1978, Lorenz 1992]
- follicular fluid meiosis-activating sterol + NADPH + H+ -> testis meiosis-activating sterol + NADP+; Homo sapiens [Capell-Hattam 2020]
- isofucosterol + NADPH -> sitosterol + NADP+; Arabidopsis thaliana [He 2003]

Cofactors:
- NADH does not support reduction; Zea mays, Embryophyta [Taton 1989]
- NADH only poorly supports reduction; Rattus norvegicus [Paik 1984]
- cofactor requirements; Zea mays [Taton 1989]
- NADP+; Neurospora crassa, Homo sapiens [Hu 2018, Capell-Hattam 2020]
- NADPH; Homo sapiens, Bos taurus, Saccharomyces cerevisiae, Ustilago maydis, Sus scrofa, Neurospora crassa, Arabidopsis thaliana, Mus musculus, Aspergillus fumigatus [Roberti 2002, Lorenz 1992, Baloch 1987, Waterham 2003, Yamashita 2005, Prakash 2002b, He 2003, Bartoli 2016, Huang 2017, Li 2021]
- NADPH (NADPH required, NADH has 4.5%, of the NADPH activity); Rattus norvegicus [Paik 1984]
- NADPH (NADPH-dependent); Rattus norvegicus [Paik 1984, Kim 1995]
- NADPH (best stimulation); Saccharomyces cerevisiae [Bottema 1978]
- NADPH (fully NADPH-dependent, NADH does not support reduction); Zea mays, Embryophyta [Taton 1989]
- NADPH (the binding pocket for NADPH is localized to the C-terminal domain transmembrane segments TM6-10); Methylotuvimicrobium alcaliphilum [Li 2015]

Metals and ions:
- no activation by Mg2+ or Ca2+, 0.5-20 mM, but slight inhibition; Rattus norvegicus [Paik 1984]

Activators (+):
- brassicasterols have regulatory function in the plants concerning growth and development, the enzyme is up-regulated by several growth-promoting hormones including brassinolide and auxin, overview; Arabidopsis thaliana [He 2003]
- enzyme expression is induced by gonadotropin, overview; Sus scrofa [Yamashita 2005]
- the 2.5fold increase in enzymic activity due to the diurnal rhythm is completely abolished by cycloheximide; Rattus norvegicus [Kim 1995]
- Chelating agents (slight activation); Saccharomyces cerevisiae [Bottema 1978]
- cholestyramine (11fold induction and activation by feeding 5% cholestyramine plus 0.1% lovastatin, CL-diet. 2fold induction and activation by feeding 5% cholestyramine alone); Rattus norvegicus [Kim 1995]
- EDTA (slight activation); Saccharomyces cerevisiae [Bottema 1978]
- liposome (activity of purified enzyme totally dependent on the presence of liposome and NADPH); Rattus norvegicus [Kim 1995]
- lovastatin (11fold induction and activation by feeding 5% cholestyramine plus 0.1% lovastatin, CL-diet. 4fold induction and activation by feeding 0.1% lovastatin alone); Rattus norvegicus [Kim 1995]
- phosphatidylcholine (liposomal phosphatidylcholine, egg yolk: 1.4fold activation); Rattus norvegicus [Paik 1984]
- Phospholipids (partially purified enzyme: activation); Rattus norvegicus [Paik 1984]

Inhibitors (-):
- inhibition by a series of ammonium-ion-containing fungicides; Embryophyta [Taton 1989]
- inhibition by a series of ammonium-ion-containing fungicides; no inhibition by 4alpha,10-dimethyl-trans-decal-3beta-ol; no inhibition by menadione or 10 mM NAD+; Zea mays [Taton 1989]
- kinetic pattern of inhibition; no inhibition by lovastatin, mevalonolactone, Squalestatin 1, (E)-N-ethyl-N-(6,6-dimethyl-2-hepten-4-ynyl)-3-((3,3'-bithiophen-5-yl)methoxy)benzenemethanamine, NB-598; Rattus norvegicus [Kim 1995]
- no direct inhibition by 3beta-hydroxy-4,4-dimethyl-5alpha-cholest-8(14)-en-15-one, even when concentration is increased to level of Km for substrate; no inhibition by trypsin; Rattus norvegicus [Paik 1984]
- no inhibition by ergosterol, up to 0.2 mM; Saccharomyces cerevisiae [Bottema 1978]
- 15-aza-24-methylene-D-homocholestadiene-3beta-ol (A25822B, extremely potent inhibitor); Embryophyta, Zea mays [Taton 1989]
- 15-azasterol; Saccharomyces cerevisiae [Lorenz 1992]
- 15-azasterol (15-aza-24-methylene-D-homocholestadiene; potent antimycotic agent, designated A258223, non-competitively inhibition at very low concentrations, Ki: 0.000002 mM); Saccharomyces cerevisiae [Bottema 1978]
- 15-azasterol (antimycotic agent, IC50: 0.00003 mM); Embryophyta, Zea mays [Taton 1989]
- 2-amino-nonyl-6-methoxyl-tetralin muriate; Candida albicans [Liang 2009]
- 25-hydroxy-cholesterol (IC50: 0.45 mM); Rattus norvegicus [Kim 1995]
- 3beta-(2-(diethylamino)ethoxy)androst-5-en-17-one (U18666A, IC50: 0.004 mM); Rattus norvegicus [Kim 1995]
- 4-(3-[[1-(4-bromophenyl)piperidin-4-yl](methyl)amino]-1-methoxypropyl)benzonitrile (using a genetic aproach in Saccharomyces cerevisiae it is shown that ERG24 is the target enzyme of compound 4-(3-[[1-(4-bromophenyl)piperidin-4-yl](methyl)amino]-1-methoxypropyl)benzonitrile); Candida albicans [Hata 2010]
- 8-aza-4alpha,10-dimethyl-trans-decal-3beta-ol (extremely potent inhibitor); Embryophyta, Zea mays [Taton 1989]
- A25822B (competitive inhibitor); Neurospora crassa [Prakash 2002b]
- amorolfine; Candida albicans [Hata 2010]
- AY9944-A-7 (enzyme-specific inhibitor, leads to apoptosis in vivo at high concentrations in cumulus cells of oocytes); Sus scrofa [Yamashita 2005]
- brefeldin inhibition of growth of mutant strains NJ25, NJ50, NJ51, and NJ55, not of wild-type strain and mutant NJ25, overview; Candida albicans [Jia 2002]
- Ca2+ (4 mM: very slight, 3.5% inhibition); Rattus norvegicus [Paik 1984]
- Ca2+ slight inhibition of growth of the wild-type strain, increased inhibition of growth of erg24 mutant strains; Candida albicans [Jia 2002]
- cerulenin inhibition of growth of mutant strains NJ25, NJ50, NJ51, and NJ55, not of wild-type strain and mutant NJ25, overview; Candida albicans [Jia 2002]
- cholesterol (enzyme suppressed by feeding 5% cholesterol, 70% decrease in enzyme activity); Rattus norvegicus [Kim 1995]
- clotrimazole inhibition of growth of wild-type and mutant strains NJ25, NJ50, NJ51, and NJ55, overview; Candida albicans [Jia 2002]
- cyanide (cyanide ion, membrane-bound enzyme, modest inhibition at high concentrations, greater than 1 mM, partial purified enzyme, sodium cyanide, no or very poor inhibition, 10 mM: 3.5% inhibition); Rattus norvegicus [Paik 1984]
- cyanide (no inhibition); Embryophyta, Zea mays [Taton 1989]
- cycloheximide (the 2.5fold increase in enzymic activity due to the diurnal rhythm is completely abolished by cycloheximide); Rattus norvegicus [Kim 1995]
- cycloheximide inhibition of growth of mutant strains NJ25, NJ50, NJ51, and NJ55, not of wild-type strain and mutant NJ25, overview; Candida albicans [Jia 2002]
- Detergents (enzyme solubilization by detergents: inactivation); Saccharomyces cerevisiae [Bottema 1978]
- fenpropidin; Fusarium graminearum [Liu 2011]
- fenpropidin (fungicide, very potent inhibitor; IC50: 0.0018 mM; N-[3-(p-tert-butylphenyl)-2-methylpropyl]-piperidine); Saccharomyces cerevisiae [Baloch 1987]
- fenpropidin (fungicide, very potent inhibitor; N-[3-(p-tert-butylphenyl)-2-methylpropyl]-piperidine); Ustilago maydis [Baloch 1987]
- fenpropidin (good inhibitor, IC50: 0.003 mM); Zea mays [Taton 1989]
- fenpropimorph; Saccharomyces cerevisiae [Lorenz 1992]
- fenpropimorph (fungicide, very potent inhibitor; IC50: 0.0023 mM; N-[3-(p-tert-butylphenyl)-2-methylpropyl]-cis-2,6-dimethylmorpholine); Saccharomyces cerevisiae [Baloch 1987]
- fenpropimorph (fungicide, very potent inhibitor; N-[3-(p-tert-butylphenyl)-2-methylpropyl]-cis-2,6-dimethylmorpholine); Ustilago maydis [Baloch 1987]
- fenpropimorph (impairs cell expansion and affects gene expression in vivo, the effects cannot be reversed by addition of exogenous brassicasterols, changes sterol composition, phenotype is similar to fk-mutant plants, molecular mechanism); Arabidopsis thaliana [He 2003]
- fenpropimorph (very good inhibitor, IC50: 0.0008 mM); Zea mays [Taton 1989]
- fenpropimorph inhibition of growth of wild-type and mutant strains NJ25, NJ50, NJ51, and NJ55, overview; Candida albicans [Jia 2002]
- fluconazole inhibition of growth of wild-type and mutant strain NJ25, only slightly of mutant strains NJ50, NJ51, and NJ55, overview; Candida albicans [Jia 2002]
- fluphenazine inhibition of growth of mutant strains NJ25, NJ50, NJ51, and NJ55, not of wild-type strain and mutant NJ25, overview; Candida albicans [Jia 2002]
- HgCl2 (3 mM: more than 99% inhibition, inhibition negligible in the presence of 10 mM glutathione); Rattus norvegicus [Paik 1984]
- itraconazole inhibition of growth of wild-type and mutant strain NJ25, only slightly of mutant strains NJ50, NJ51, and NJ55, overview; Candida albicans [Jia 2002]
- ketoconazole inhibition of growth of wild-type and mutant strains NJ25, NJ50, NJ51, and NJ55, overview; Candida albicans [Jia 2002]
- Mg2+; Saccharomyces cerevisiae [Bottema 1978]
- Mg2+ (4 mM: slight, 6% inhibition); Rattus norvegicus [Paik 1984]
- miconazole (IC50: 0.15 mM); Rattus norvegicus [Kim 1995]
- N(1,5,9-trimethyldecyl)-4alpha,10-dimethyl-8-aza-trans-decal-3beta-ol (extremely potent inhibitor); Embryophyta, Zea mays [Taton 1989]
- N-[(3)-4-tert-butylphenyl-(2-methyl)propyl]-8-aza-4alpha,10-dimethyl-trans-decal-3beta-ol (extremely potent inhibitor); Embryophyta, Zea mays [Taton 1989]
- N-alkyl morpholine derivatives (fungicides); Zea mays [Taton 1989]
- N-alkyl-8-aza-4alpha,10-dimethyl-trans-decal-3beta-ol (strong inhibition); Embryophyta, Zea mays [Taton 1989]
- N-Benzyl-8-aza-4alpha,10-dimethyl-trans-decal-3beta-ol (extremely potent inhibitor); Embryophyta, Zea mays [Taton 1989]
- N-dodecyl-8-aza-4alpha,10-dimethyl-trans-decal-3beta-ol (extremely potent inhibitor); Embryophyta, Zea mays [Taton 1989]
- N-ethylmaleimide (5 mM: 53% inhibition, inhibition negligible in the presence of 10 mM glutathione); Rattus norvegicus [Paik 1984]
- N-substituted 8-azadecalins (potent inhibitors); Zea mays [Taton 1989]
- NADP+ (in the absence of NADPH-regenerating system, Ki: 0.45 mM; no inhibition by NAD+); Zea mays [Taton 1989]
- Nystatin inhibition of growth of wild-type and mutant strain NJ25, not of mutants strains NJ50, NJ51, and NJ55, overview; Candida albicans [Jia 2002]
- O2 (28% inhibition); Rattus norvegicus [Paik 1984]
- Phospholipase A2 (very high inhibition by very small concentrations, activity not restored by addition of phospholipids or any components presumed to be released from treated microsomes. Various concentration ranges of potential cofactors including FMN, FAD, AMP, ADP, ATP, coenzyme Q, Coenzyme A, and hemin, plus heat-treated microsomes, and lipid extracts of microsomes does not restore microsomal 14-reductase of phospholipase A2-treated microsomes); Rattus norvegicus [Paik 1984]
- spiroxamine; Fusarium graminearum [Liu 2011]
- sulfhydryl-binding agents; Rattus norvegicus [Paik 1984]
- terbinafine inhibition of growth of mutant strains NJ25, NJ50, NJ51, and NJ55, not of wild-type strain and mutant NJ25, overview; Candida albicans [Jia 2002]
- trans-1,4-bis(2-chlorobenzylaminomethyl)cyclohexane dihydrochloride (0.01% AY-9944: suppression and inhibition; AY-9944, competitive inhibitor, strong inhibition, Ki: 0.00026; AY-9944, direct inhibitory effects of sterol 14-reductase; hepatocyte, IC50: 0.00025 mM, microsomes, IC50: 0.0003 mM); Rattus norvegicus [Kim 1995]
- trans-1,4-bis(2-chlorobenzylaminomethyl)cyclohexane dihydrochloride (AY 9944, very slight inhibition, IC50: 0.04 mM); Zea mays [Taton 1989]
- trans-1,4-bis(2-chlorobenzylaminomethyl)cyclohexane dihydrochloride (AY-9944, strong inhibition, 0.0003 mM: 50% inhibition, 0.0005 mM: 65% inhibition); Rattus norvegicus [Paik 1984]
- tridemorph; Fusarium graminearum [Liu 2011]
- tridemorph (2,6-dimethyl-N-tridecylmorpholine; fungicide); Ustilago maydis [Baloch 1987]
- tridemorph (2,6-dimethyl-N-tridecylmorpholine; fungicide; slight inhibitor, IC50: 0.098 mM); Saccharomyces cerevisiae [Baloch 1987]
- tridemorph (slight inhibition, IC50: 0.025); Zea mays [Taton 1989]
- tridemorph inhibition of growth of wild-type and mutant strains NJ25, NJ50, NJ51, and NJ55, overview; Candida albicans [Jia 2002]
- Triparanol (4-chloro-alpha-[4-[2-diethylaminoethoxy]phenyl]-alpha-(4-methylphenyl)benze-methanol, slight inhibition); Rattus norvegicus [Paik 1984]
- Tris-HCl (Tris-HCl buffer, 28% inhibition, not restored by addition of KCl at various concentrations); Rattus norvegicus [Paik 1984]
- Triton X-100; Saccharomyces cerevisiae [Bottema 1978]
- Tween 80 (concentrations of Tween 80 higher than 1.5 g/l: inhibitory effect); Zea mays [Taton 1989]

Enzyme: EC 1.3.1.70: DELTA14-sterol reductase.
Class: Oxidoreductases > Acting on the CH-CH group of donors > With NAD+ or NADP+ as acceptor
Synonyms: 14-reductase, 14-SR, 3 beta-hydroxysterol-DELTA14-reductase, 3beta-hydroxysterol DELTA14-reductase, C-14 reductase, C-14 sterol reductase, C14-SR, C14SR, DELTA14-reductase, DELTA14-SR, DELTA14SR, DELTA7,14-steroid 14-reductase, DELTA7,14-sterol 14-reductase, DELTA7,14-sterol DELTA14-reductase, DELTA7,14-sterol-14-reductase, DELTA8,14-hydroxy steroid DELTA14(15)-reductase, DELTA8,14-steroid 14-reductase, DELTA8,14-sterol 14-reductase, DELTA8,14-sterol DELTA14-reductase, DELTA8,14-sterol-14-reductase, ERG 24, ERG24, erg24-1, fackel, FACKEL protein, FgERG24A, FgERG24B, FK, fk-J3158, integral membrane sterol reductase, lamin B receptor, LBR, MaSR1, reductase, DELTA8,14-hydroxy steroid DELTA14(15)-, SR-1, sterol 14-reductase, sterol C-14 reductase, sterol C14-reductase, sterol DELTA14,15-reductase, sterol DELTA14-reductase, TM7SF2
BRENDA pathways: cholesterol biosynthesis
KEGG pathways: Biosynthesis of secondary metabolites; Steroid biosynthesis
MetaCyc pathways: 24-epi-campesterol, fucosterol, and clionasterol biosynthesis (diatoms); cholesterol biosynthesis (algae, late side-chain reductase); cholesterol biosynthesis (diatoms); cholesterol biosynthesis (plants, early side-chain reductase); cholesterol biosynthesis I; cholesterol biosynthesis II (via 24,25-dihydrolanosterol); ergosterol biosynthesis II; phytosterol biosynthesis (plants); sterol biosynthesis (methylotrophs); zymosterol biosynthesis
Protein:
- Saccharomyces cerevisiae, Ustilago maydis, Candida albicans, Sus scrofa, Homo sapiens, Fusarium graminearum [Lorenz 1992, Baloch 1987, Jia 2002, Yamashita 2005, Bennati 2006, Shah Alam Bhuiyan 2007, Liang 2009, Hata 2010, Liu 2011]
- 3701B; Saccharomyces cerevisiae, Saccharomyces cerevisiae 3701B [Bottema 1978]
- NCYC 739; Saccharomyces cerevisiae, Saccharomyces cerevisiae NCYC 739 [Baloch 1987]
- New Zealand white rabbits; Oryctolagus cuniculus [Wang 2010]
- bovine; Bos taurus [Roberti 2002]
- gene TM7SF2, enzyme SR-1; Homo sapiens [Prakash 2002a]
- gene erg-3; Neurospora crassa [Prakash 2002a]
- gene erg-3, strain 74-OR23-1 mat, and enzyme-deficient mutant strains OR8-1 mat a and erg-3 mat a; Neurospora crassa [Prakash 2002b]
- gene fk, enzyme FK, and bifunctinal enzyme DIM1/CBB1/DWF1; Arabidopsis thaliana [He 2003]
- higher plants; Embryophyta [Taton 1989]
- human; Homo sapiens [Roberti 2002]
- maize; Zea mays [Taton 1989]
- male sprague-dawley rats; Rattus norvegicus [Paik 1984, Kim 1995]
- AFUB_003560 (B0XMW7), AFUB_006090 (B0XP65); Aspergillus fumigatus, Aspergillus fumigatus FGSC A1163 [Li 2021]
- erg (G4SW86); Methylotuvimicrobium alcaliphilum, Methylotuvimicrobium alcaliphilum 20Z [Li 2015]
- erg-3 (P38670); Neurospora crassa, Neurospora crassa DSM 1257 [Hu 2018]
- FK (Q9LDR4); Arabidopsis thaliana [Huang 2017]
- TM7SF2 (O76062) (gene TM7SF2); Homo sapiens [Schiavoni 2010]
- TM7SF2 (O76062), LBR (Q14739); Homo sapiens [Capell-Hattam 2020]
- TM7SF2 (O76062), LBR (Q14739) (TM7SF2 (O76062): patient, mutant TM7SF2; LBR (Q14739): patient, mutant LBR); Homo sapiens [Waterham 2003]
- Tm7sf2 (Q71KT5); Mus musculus [Bartoli 2016]

References:
[Bottema 1978] Bottema, C.K.; Parks, L.W. DELTA14-Sterol reductase in Saccharomyces cerevisiae (1978), Biochim. Biophys. Acta, 531, 301-307.
[Paik 1984] Paik, Y.K.; Trzaskos, J.M.; Shafiee, A.; Gaylor, J.L. Microsomal enzymes of cholesterol biosynthesis from lanosterol. Characterization, solubilization, and partial purification of NADPH-dependent DELTA8,14-steroid 14-reductase (1984), J. Biol. Chem., 259, 13413-13423.
[Kim 1995] Kim, C.K.; Jeon, K.I.; Lim, D.M.; Johng, T.N.; Trzaskos, J.M.; Gaylor, J.L.; Paik, Y.K. Cholesterol biosynthesis from lanosterol: regulation and purification of rat hepatic sterol 14-reductase (1995), Biochim. Biophys. Acta, 1259, 39-48.
[Roberti 2002] Roberti, R.; Bennati, A.M.; Galli, G.; Caruso, D.; Maras, B.; Aisa, C.; Beccari, T.; Della Fazia, M.A.; Servillo, G. Cloning and expression of sterol DELTA14-reductase from bovine liver (2002), Eur. J. Biochem., 269, 283-290.
[Taton 1989] Taton, M.; Benveniste, P.; Rahier, A. Microsomal DELTA8,14-sterol DELTA14-reductase in higher plants. Characterization and inhibition by analogues of a presumptive carbocationic intermediate of the reduction reaction (1989), Eur. J. Biochem., 185, 605-614.
[Lorenz 1992] Lorenz, R.T.; Parks, L.W. Cloning, sequencing, and disruption of the gene encoding sterol C-14 reductase in Saccharomyces cerevisiae (1992), DNA Cell Biol., 11, 685-692.
[Baloch 1987] Baloch, R.I.; Mercer, E.I. Inhibition of sterol DELTA8 -> DELTA7-isomerase and DELTA14-reductase by fenpropimorph, tridemorph and fenpropidin in cell-free enzyme systems from Saccharomyces cerevisiae (1987), Phytochemistry, 26, 663-668.
[Waterham 2003] Waterham, H.R.; Koster, J.; Mooyer, P.; Noort Gv, G.; Kelley, R.I.; Wilcox, W.R.; Wanders, R.J.; Hennekam, R.C.; Oosterwijk, J.C. Autosomal recessive HEM/Greenberg skeletal dysplasia is caused by 3beta-hydroxysterol DELTA14-reductase deficiency due to mutations in the lamin B receptor gene (2003), Am. J. Hum. Genet., 72, 1013-1017.
[Jia 2002] Jia, N.; Arthington-Skaggs, B.; Lee, W.; Pierson, C.A.; Lees, N.D.; Eckstein, J.; Barbuch, R.; Bard, M. Candida albicans sterol C-14 reductase, encoded by the ERG24 gene, as a potential antifungal target site (2002), Antimicrob. Agents Chemother., 46, 947-957.
[Yamashita 2005] Yamashita, Y.; Nishibori, M.; Terada, T.; Isobe, N.; Shimada, M. Gonadotropin-induced DELTA14-reductase and DELTA7-reductase gene expression in cumulus cells during meiotic resumption of porcine oocytes (2005), Endocrinology, 146, 186-194.
[Prakash 2002a] Prakash, A.; Kasbekar, D.P. Genes encoding chimeras of Neurospora crassa erg-3 and human TM7SF2 proteins fail to complement Neurospora and yeast sterol C-14 reductase mutants (2002), J. Biosci., 27, 105-112.
[Prakash 2002b] Prakash, A.; Kasbekar, D.P. The sterol C-14 reductase encoded by the Neurospora crassa erg-3 gene: essential charged and polar residues identified by site-specific mutagenesis (2002), Mol. Genet. Genomics, 266, 787-795.
[He 2003] He, J.X.; Fujioka, S.; Li, T.C.; Kang, S.G.; Seto, H.; Takatsuto, S.; Yoshida, S.; Jang, J.C. Sterols regulate development and gene expression in Arabidopsis (2003), Plant Physiol., 131, 1258-1269.
[Bennati 2006] Bennati, A.M.; Castelli, M.; Della Fazia, M.A.; Beccari, T.; Caruso, D.; Servillo, G.; Roberti, R. Sterol dependent regulation of human TM7SF2 gene expression: role of the encoded 3beta-hydroxysterol DELTA14-reductase in human cholesterol biosynthesis (2006), Biochim. Biophys. Acta, 1761, 677-685.
[Shah Alam Bhuiyan 2007] Shah Alam Bhuiyan, M.; Eckstein, J.; Barbuch, R.; Bard, M. Synthetically lethal interactions involving loss of the yeast ERG24: the sterol C-14 reductase gene (2007), Lipids, 42, 69-76.
[Schiavoni 2010] Schiavoni, G.; Bennati, A.M.; Castelli, M.; Fazia, M.A.; Beccari, T.; Servillo, G.; Roberti, R. Activation of TM7SF2 promoter by SREBP-2 depends on a new sterol regulatory element, a GC-box, and an inverted CCAAT-box (2010), Biochim. Biophys. Acta, 1801, 587-592.
[Wang 2010] Wang, F.; Yang, J.; Wang, H.; Xia, G. Gonadotropin-regulated expressions of lanosterol 14alpha-demethylase, sterol DELTA14-reductase and C-4 sterol methyl oxidase contribute to the accumulation of meiosis-activating sterol in rabbit gonads (2010), Prostaglandins Other Lipid Mediat., 92, 25-32.
[Liang 2009] Liang, R.M.; CAO, YB.; Fan, K.H.; Xu, Y.; Gao, P.H.; Zhou, Y.J.; Tang, H.; Liu, H.T.; Jiang, Y.Y. 2-Amino-nonyl-6-methoxyl-tetralin muriate inhibits sterol C-14 reductase in the ergosterol biosynthetic pathway (2009), Acta Pharmacol. Sin., 30, 1709.
[Hata 2010] Hata, M.; Ishii, Y.; Watanabe, E.; Uoto, K.; Kobayashi, S.; Yoshida, K.; Otani, T.; Ando, A. Inhibition of ergosterol synthesis by novel antifungal compounds targeting C-14 reductase (2010), Med. Mycol., 48, 613-621.
[Liu 2011] Liu, X.; Fu, J.; Yun, Y.; Yin, Y.; Ma, Z. A sterol C-14 reductase encoded by FgERG24B is responsible for the intrinsic resistance of Fusarium graminearum to amine fungicides (2011), Microbiology, 157, 1665-1675.
[Bartoli 2016] Bartoli, D.; Piobbico, D.; Bellet, M.M.; Bennati, A.M.; Roberti, R.; Della Fazia, M.A.; Servillo, G. Impaired cell proliferation in regenerating liver of 3beta-hydroxysterol DELTA14-reductase (TM7SF2) knock-out mice (2016), Cell Cycle, 15, 2164-2173 .
[Li 2015] Li, X.; Roberti, R.; Blobel, G. Structure of an integral membrane sterol reductase from Methylomicrobium alcaliphilum (2015), Nature, 517, 104-107 .
[Huang 2017] Huang, B.; Qian, P.; Gao, N.; Shen, J.; Hou, S. Fackel interacts with gibberellic acid signaling and vernalization to mediate flowering in Arabidopsis (2017), Planta, 245, 939-950 .
[Li 2021] Li, Y.; Dai, M.; Zhang, Y.; Lu, L. The sterol C-14 reductase Erg24 is responsible for ergosterol biosynthesis and ion homeostasis in Aspergillus fumigatus (2021), Appl. Microbiol. Biotechnol., 105, 1253-1268 .
[Hu 2018] Hu, C.; Zhou, M.; Wang, W.; Sun, X.; Yarden, O.; Li, S. Abnormal ergosterol biosynthesis activates transcriptional responses to antifungal azoles (2018), Front. Microbiol., 9, 9-9 .
[Capell-Hattam 2020] Capell-Hattam, I.M.; Sharpe, L.J.; Qian, L.; Hart-Smith, G.; Prabhu, A.V.; Brown, A.J. Twin enzymes, divergent control The cholesterogenic enzymes DHCR14 and LBR are differentially regulated transcriptionally and post-translationally (2020), J. Biol. Chem., 295, 2850-2865 .